MNXR171145: reaction in the MetaNetX namespace

Reaction: H(+) + acetate + catharanthine = dihydroprecondylocarpine acetate
Mass and charge balanced.
Compounds:
- H(+) (MNXM1; mnx:PROTON), H, charge 1, SMILES [H+]
- acetate (MNXM26; chebi:30089), C2H3O2, charge -1, SMILES CC(=O)[O-]
- catharanthine (MNXM738262; chebi:142675), C21H25N2O2, charge 1, SMILES CCC1=C[C@@H]2C[NH+]3CCC4=C(NC5=CC=CC=C54)[C@@](C(=O)OC)(C2)[C@@H]13
- dihydroprecondylocarpine acetate (MNXM746843; chebi:142770), C23H29N2O4, charge 1, SMILES CCC1C=[N+]2CCC3=C(NC4=C3C=CC=C4)[C@@](COC(C)=O)(C(=O)OC)[C@H]1CC2

The same reaction in each source database:
- Rhea 58580: dihydroprecondylocarpine acetate = catharanthine + acetate + H(+)
